8-(N,N-diethylamino)octyl-3,4,5-trimethoxybenzoate
Rattus norvegicus, Comparative Toxicogenomics Database, MeSH C006014

Effects on cell and tissue processes:
- 8-(N,N-diethylamino)octyl-3,4,5-trimethoxybenzoate inhibits the reaction [AGT protein modified form results in increased calcium-mediated signaling], in Aorta, Muscle, Smooth, Vascular, Cells, Cultured (PMID 12754110)
- 8-(N,N-diethylamino)octyl-3,4,5-trimethoxybenzoate inhibits the reaction [Succimer results in increased calcium-mediated signaling], in Aorta, Muscle, Smooth, Vascular, Cells, Cultured (PMID 12754110)
